Organism: Serratia proteamaculans (strain 568)

Member: Phospho-N-acetylmuramoyl-pentapeptide-transferase, gene mraY (Spro_0758), UniProt A8G9S4, EC 2.7.8.13
  UDP-N-acetyl-alpha-D-muramoyl-L-alanyl-gamma-D-glutamyl-meso-2,6-diaminopimeloyl-D-alanyl-D-alanine + di-trans,octa-cis-undecaprenyl phosphate = di-trans,octa-cis-undecaprenyl diphospho-N-acetyl-alpha-D-muramoyl-L-alanyl-D-glutamyl-meso-2,6-diaminopimeloyl-D-alanyl-D-alanine + UMP [RHEA:28386]
  Cofactors: Mg(2+)
  Location: Cell inner membrane; Multi-pass membrane protein
  Function: Catalyzes the initial step of the lipid cycle reactions in the biosynthesis of the cell wall peptidoglycan: transfers peptidoglycan precursor phospho-MurNAc-pentapeptide from UDP-MurNAc-pentapeptide onto the lipid carrier undecaprenyl phosphate, yielding undecaprenyl-pyrophosphoryl-MurNAc-pentapeptide, known as lipid I.
  Evidence for the pathway: by sequence model
Member: UDP-N-acetylglucosamine 1-carboxyvinyltransferase, gene murA (Spro_4354), UniProt A8GK08, EC 2.5.1.7
  phosphoenolpyruvate + UDP-N-acetyl-alpha-D-glucosamine = UDP-N-acetyl-3-O-(1-carboxyvinyl)-alpha-D-glucosamine + phosphate [RHEA:18681]
  Location: Cytoplasm
  Function: Cell wall formation. Adds enolpyruvyl to UDP-N-acetylglucosamine.
  Evidence for the pathway: by sequence model
Member: UDP-N-acetylmuramate--L-alanine ligase, gene murC (Spro_0762), UniProt A8G9S8, EC 6.3.2.8
  UDP-N-acetyl-alpha-D-muramate + L-alanine + ATP = UDP-N-acetyl-alpha-D-muramoyl-L-alanine + ADP + phosphate + H(+) [RHEA:23372]
  Location: Cytoplasm
  Evidence for the pathway: by sequence model
Member: UDP-N-acetylglucosamine--N-acetylmuramyl-(pentapeptide) pyrophosphoryl-undecaprenol N-acetylglucosamine transferase, gene murG (Spro_0761), UniProt A8G9S7, EC 2.4.1.227
  di-trans,octa-cis-undecaprenyl diphospho-N-acetyl-alpha-D-muramoyl-L-alanyl-D-glutamyl-meso-2,6-diaminopimeloyl-D-alanyl-D-alanine + UDP-N-acetyl-alpha-D-glucosamine = di-trans,octa-cis-undecaprenyl diphospho-[N-acetyl-alpha-D-glucosaminyl-(1->4)]-N-acetyl-alpha-D-muramoyl-L-alanyl-D-glutamyl-meso-2,6-diaminopimeloyl-D-alanyl-D-alanine + UDP + H(+) [RHEA:31227]
  Location: Cell inner membrane; Peripheral membrane protein; Cytoplasmic side
  Function: Cell wall formation. Catalyzes the transfer of a GlcNAc subunit on undecaprenyl-pyrophosphoryl-MurNAc-pentapeptide (lipid intermediate I) to form undecaprenyl-pyrophosphoryl-MurNAc-(pentapeptide)GlcNAc (lipid intermediate II).
  Evidence for the pathway: by sequence model
Member: Glutamate racemase, gene murI (Spro_4769), UniProt A8GL72, EC 5.1.1.3
  L-glutamate = D-glutamate [RHEA:12813]
  Evidence for the pathway: by sequence model

Pathway: peptidoglycan biosynthesis (cell wall biogenesis) in Serratia proteamaculans (strain 568).
